Endocytotic lysosomal uptake leads to intestinal barrier disruption
Adverse outcome pathway 530, AOP-Wiki. Short name: Cellular uptake leads to intestinal barrier disruption via mitochondrial dysfunction

Events in order:
1. Molecular initiating event: Endocytotic lysosomal uptake [molecular level]
2. Key event: Disruption, Lysosome [cellular level]
3. Key event: Increase, Mitochondrial dysfunction [cellular level]
4. Key event: Increase, Cell injury/death [cellular level]
5. Adverse outcome: Intestinal barrier, disruption [organ level]

Causal links:
- Endocytotic lysosomal uptake leads to Disruption, Lysosome (adjacent, evidence high)
- Disruption, Lysosome leads to Increase, Mitochondrial dysfunction (adjacent, evidence high)
- Increase, Mitochondrial dysfunction leads to Increase, Cell injury/death (adjacent, evidence high)
- Increase, Cell injury/death leads to Intestinal barrier, disruption (adjacent, evidence high)

Evidence for chemical initiation (Endocytotic lysosomal uptake):
Several well-known drugs have lysosomotropic abilities including chloroquine, the antipsychotics chlorpromazine, thioridazine, aripiprazole, the antidepressants desipramine, imipramine, and clomipramine, as well as fluoroquinolone antibiotics; another substance group are lysosomotropic detergents (Villamil Giraldo et al., 2014; Ouedraogo et al., 2000).
Fluoroquinolones such as lomefloxacin, norfloxacin, BAYy 3118 and ciprofloxacin are lysosomotropic substances because of their Lewis acid–base properties characterized by pKa nearby neutrality (Ouedraogo et al. 2000). The anti-malarial and anti-inflammatory agent chloroquine is a basic lipophilic and therefore lysosomotropic compound that accumulates in lysosomes via pH partitioning (Ashoor et al. 2013). 3-aminopropanal has the structure of a weak lysosomotropic base, concentrates within the acidic vacuolar compartment and causes lysosomal rupture (Yu et al., 2003). Artesunate preferably accumulates in the lysosomes (Yang et al., 2014)
Most nanoscale macromolecules and molecular assemblies are internalized through endocytosis upon contact with the cell membrane. Intracellular trafficking of NPs following endocytosis has been reported to be mediated via the endosomal pathway through early endosomes, late endosomes and then lysosomes (Gilleron et al., 2013; Yang et al., 2013; Ng et al., 2015). Verma and Stellacci showed that 3.4-nm gold NPs were taken up into macrophages via pinocytosis and 24 h after internalization they were found in lysosomes. This endocytic fate has also been observed for iron oxide NPs and fullerenes (Verma and Stellacci, 2010).
Jin et al. investigated the cytotoxicity of Nanotitanium dioxide TiO2 (an industrial material used as an additive in cosmetics, pharmaceuticals, and food colorants and able to penetrate the skin) in mouse fibroblast (L929) cells. They saw that TiO2 NPs were phagocytosed and encapsulated in the lysosomes (Jin et al. 2008).
The rate and mechanism of NP uptake are dependent on physiochemical causes related to the properties of the NPs and the cells, but also the local microenvironment (Zhang, 2015). Nanomaterial shape and size contribute significantly to their interaction with cells (Verma and Stellacci, 2010; Oh, 2014). Several reports showing that NPs of 20—50nm are taken up more rapidly than smaller or larger particles (Lu et al., 2009; Iversen et al., 2011; Dykman and Khlebtsov, 2014).
Other variables that could influence the uptake of a NP cargo include orientation, density and steric freedom of targeting ligands and surface groups (Cleal et al., 2013). Most NPs are first coated with serum proteins before they reach cell plasma membranes; endocytosis patterns of aggregated or agglomerated NPs differ from the one of individual NPs (Oh and Park, 2014).
Harush-Frenkel et al. compared the endocytosis into HeLa cells of NPs exposing either a negative or positive charge on their surface and found that the exposed charge significantly affected their ability to internalize as well as the cellular endocytosis mechanism utilized. Negatively charged NPs showed an inferior rate of endocytosis and did not utilize the clathrin-mediated endocytosis pathway, while positively charged NPs internalize rapidly primarily via clathrin-mediated pathways as well as macropinocytosis. When the clathrin-mediated endocytosis pathway is blocked positively charged NPs activate a compensatory endocytosis pathway that results in enhanced accumulation of NPs (Harush-Frenkel et al., 2007). In contrast, a higher uptake of negatively charged quantum dot NPs has been reported in HEK cells by Zhang and Monteiro-Riviere (2009).
Schuetz et al. demonstrated that positively charged SiNPs enter cells largely via dynamin 2-dependent caveolar internalization rather than clathrin-mediated endocytosis and accumulate in lysosomes (Schuetz et al., 2016).
Ng et al. have shown that the uptake of 20 nm size AuNPs in MRC5 lung fibroblasts and Chang liver cells was dependent upon clathrin-mediated endocytosis (Ng et al., 2014). Yang et al. studied the cellular uptake of ultra-small fluorescent gold nanoclusters (AuNCs) by HeLa cells and found that this energy-dependent process involved multiple mechanisms, with clathrin-mediated endocytosis and macropinocytosis appearing to play a significant role, whereas the caveolin-mediated pathway contributing only to a lesser extent (Yang et al., 2013).
Gilleron et al. monitored the uptake of lipid NPs (LNPs) loaded with traceable siRNAs in different cell types in vitro and in mouse liver and found that LNPs enter cells by both constitutive and inducible pathways in a cell type-specific manner using clathrin-mediated endocytosis as well as macropinocytosis (Gilleron et al., 2013).
Saw et al. showed that the major uptake of confeito Au NP of 30 nm was both clathrin and caveolin mediated endocytosis, while for 60, 80 and 100 nm NP was via clathrin mediated pathway. Internalization by both clathrin and caveolin pathways explains higher cellular uptake of 30 nm Au NP compared to other ones (Saw et al., 2018). However, Brandenberger et al. showed that uptake of 30 nm citrate-cappedsphere Au NP was by a macroopinocytosis mechanism (Brandenberger et al., 2010).
It is obvious that not only size of NP, but also the surface property and shape are also important factors in the type of cellular uptake of NPs. As demonstrated earlier cationic NPs favor clathrin mediated endocytosis possibly due to electrostatic interaction with the cell surface receptors. However, not all the studies confirmed this preference of cationic NPs for clathrin mediated internalization. In contrast, caveolin mediated endocytosis occurs by interaction between hydrophobic group of NP with lipid raft on cell surface (Chakraborty and Jana, 2015). There is a connection between the endocytosis mechanism and the subcellular localization of the NPs. Clathrin mediated endocytosis leads to localization of NPs to the lysosome. Also, it has been found that if uptake of NPs occurs via both clathrin and lipid raft- mediated endocytosis, subcellular localization will also be mainly lysosomal. Caveolin mediated uptake of NPs is followed with formation of vesicles with neutral pH and transport to endoplasmic reticulum, Golgi apparatus or even nucleus (Rejman et al., 2005)

Known modulating factors:
Modulating Factor (MF) | Influence or Outcome | KER(s) involved
| |